Pathway figure: Proposed biosynthetic pathway of costunolide, dehydrocostuslactone, xanthanolides and 8Beta-substituted germacrolides and heliangolides in sunflower
Paper: Spatial and developmental synthesis of endogenous sesquiterpene lactones supports function in growth regulation of sunflower. Otmar Spring, et al. Planta. 2020;252(1):2. PMC7275010, F2

Caption: Proposed biosynthetic pathway of costunolide, dehydrocostuslactone, xanthanolides and 8β-substituted germacrolides and heliangolides in sunflower. Solid arrows mark enzymatically proven steps in sunflower. FPP, farnesylpyrophosphate synthase; HaGAS, Helianthus annuus germacrene A synthase; HaGAO, Helianthus annuus germacrene A oxidase; HaG8H, Helianthus annuus 8β-hydroxylase, HaCOS, Helianthus annuus costunolide synthase
